EFNA1 (ephrin-A1)
Signalling relations curated in SPIKE. Organism: Homo sapiens.

- Interacts with: KAT5 (IP) [PMID 16169070]; PPBP (IP) [PMID 16169070]; EPHA2 (IP) [PMID 19573808]; EPHA4 (IP) [PMID 16189514]; EPHA7 (IP) [PMID 16189514]; EEF1G (IP) [PMID 16169070]; SUMO2 (Y2H) [PMID 16169070, 17145710]